gamma-L-glutamyl-L-glutamyl-[protein] (cpd42888) in ModelSEED biochemistry

Formed in:
- ATP + L-Glutamate + L-glutamyl-[protein] <=> ADP + Phosphate + H+ + gamma-L-glutamyl-L-glutamyl-[protein] (rxn54807)
Consumed in:
- H2O + gamma-L-glutamyl-L-glutamyl-[protein] <=> L-Glutamate + L-glutamyl-[protein] (rxn54809)